MNXR196604: RXN-11376.c

Reaction: a sphingoid 1-phosphate (MNXM12950) + ADP (MNXM40333) = Sphingoids (MNXM1364426) + ATP (MNXM3)
Not balanced or not checked.
Compounds:
- a sphingoid 1-phosphate (MNXM12950; chebi:76941), C3H8NO5P*, charge -1, SMILES [*][C@@H](O)[C@@H]([NH3+])COP(=O)([O-])[O-]
- ADP (MNXM40333; chebi:456216), C10H12N5O10P2, charge -3, SMILES NC1=NC=NC2=C1N=CN2[C@@H]1O[C@H](COP(=O)([O-])OP(=O)([O-])[O-])[C@@H](O)[C@H]1O
- Sphingoids (MNXM1364426; seedM:cpd28188), C3H9NO2*, charge 1, SMILES [*][C@@H](O)[C@@H]([NH3+])CO
- ATP (MNXM3; chebi:30616), C10H12N5O13P3, charge -4, SMILES NC1=NC=NC2=C1N=CN2[C@@H]1O[C@H](COP(=O)([O-])OP(=O)([O-])OP(=O)([O-])[O-])[C@@H](O)[C@H]1O

The same reaction in each source database:
- ModelSEED rxn21743 (RXN-11376.c): ATP + Sphingoids = ADP + H+ + Sphingoid-1-phosphates
